SETDB1: pathway-derived functional interactions
Reactome functional interaction network. Organism: Homo sapiens.

- SETDB1 acts on [activation] SETD1B, SETDB2, SUV39H1, SUV39H2.
- SETDB1 acts on [catalysis, expression control, same complex, shared input] H4C1.
- SETDB1 acts on [catalysis, same complex, shared input] H3-3A, H3C1, H3C15.
- SETDB1 acts on [expression control, same complex, shared input] MORC2.
- SETDB1 acts on [expression control] COMT, CRKL, HIRA, KDM3A, PHF19, SMYD3, TAF7, THAP7, TRMT2A.
- SETDB1 is acted on by [expression control] KCNH2.
- SETDB1 is functionally linked, without direction, to [same complex, shared input] ATF7IP, CHD7, MPHOSPH8, NLK, PPARG, PPHLN1, TASOR, TRIM28, ZNF93.